Candidate Homo sapiens genes, from OCR of the figure and alias matching: KEAP1, GSTA2, GSTM1, GSTM3, GSTP1, GSTZ1, GSTA5, GSTK1, GSTA1, GSTA3, GSTA4, GSTM2, GSTM4, GSTM5, GSTT2, GSTO1, GSTO2, GSTT2B, HMOX1

Caption: The Nrf2-ARE signaling pathway in Parkinson's disease. Under unstressed conditions, oxidative molecules like ROS and RNS activate the protective antioxidant pathway, dissociating the cytosolic Nrf2/Keap1 complex. The Nrf2 factor translocates to the nucleus where associated with bZip proteins trigger the expression of several homeostatic genes with the ARE sequence in their promoters, including SOD, HO-1, GST, and NQO1. Upon inactivation, Nrf2 is sequestered by Keap1 and targeted for ubiquitination and proteasomal degradation. Nrf2: nuclear factor (erythroid-derived 2)-related factor 2; Keap1: Kelch-like ECH-associated protein 1; bZip: basic region leucine zipper (bZip) transcription factors; SOD: superoxide dismutase; HO-1: heme oxygenase-1; GST: glutathione S-transferase; NQO1: NAD(P)H: quinone oxidoreductase-1.
Paper: Role of Astrocytic Dysfunction in the Pathogenesis of Parkinson's Disease Animal Models from a Molecular Signaling Perspective. Lucas Udovin, et al. Neural Plast. 2020;2020:1859431. PMC7029263, F4
Pathway figure: Nrf2-ARE signaling pathway in Parkinson's disease
